lrrc32 (ZFIN:ZDB-GENE-090630-1)
Organism: Danio rerio
Type: Gene Ontology causal activity model

Annotated activities:
- lrrc32 acts causally upstream of or within platelet activation [mutant phenotype: PMID 19109564]